Pathway figure: Signaling pathways of three estrogen receptors
Paper: G Protein-Coupled Estrogen Receptor, GPER1, Offers a Novel Target for the Treatment of Digestive Diseases. Chelsea DeLeon, et al. Front Endocrinol (Lausanne). 2020;11:578536. PMC7689683, F1
Text mining of the figure suggests these Homo sapiens genes: EGFR, HBEGF, SRC, GRB2, ELK1

Caption: Signaling pathways of three estrogen receptors. The classical estrogen receptors, ESR1 and ESR2, primarily exist within the cytoplasm and nucleus, as well as interact with estrogen response elements (EREs) after dimerization to drive genomic signaling. Unlike the nuclear estrogen receptors, GPER1 signaling pathway occurs through various second messengers. Phospholipase C Beta (PLCβ), inositol triphosphate (IP3), nuclear factor of activated T-cells (NFAT), calcium/calmodulin-dependent protein kinase (CamK), cAMP response element-binding protein (CREB), adenylate cyclase (AC), protein kinase A (PKA), phosphoinositide 3-kinase (PI3K), protein kinase B (Akt), IκB kinase (IKK), nuclear factor kappa-light-chain-enhancer of activated B cells (NF-κB), endothelial nitric oxide synthase (eNOS), non-receptor tyrosine kinase (SRC), matrix metallopeptidases (MMPs), heparin-binding EGF-like growth factor (HB-EGF), son of sevenless (SOS), Src homology 2 domain-containing transforming protein (SHC), growth factor receptor-bound protein 2 (GRB2), RAS protein (RAS), RAF kinase (RAF), mitogen-activated protein kinase kinase (MEK), extracellular signal-regulated kinases 1/2 (ERK 1/2), Elk-1 transcription factor (Elk1), p38 mitogen-activated protein kinase (p38 MAPK), and c-Fos transcription factor (c-Fos).
